# GSK3B (glycogen synthase kinase 3 beta) (part 1 of 2)

Organism: Homo sapiens
Source: CollecTRI2
Regulator class: candidate transcription cofactor
Content: signed links from curated resources and from text mining of abstracts (ExTRI2); counts in brackets are statements of an increase or a decrease

Activated targets (373):
- ABCB1: ExTRI2 (6 up, 3 down); PMID 30666159, 25632187, 20663232, 28969035, 34093820, 24252187, 27057280, 31218332
- ABCB5: ExTRI2 (2 up, 0 down); PMID 31107974
- ABCC1: ExTRI2; PMID 25273023
- ABCC2: ExTRI2; PMID 16982692, 35750753
- ABCG1 (ATP binding cassette subfamily G member 1): ExTRI2; PMID 23117655
- ACAN (aggrecan): ExTRI2; PMID 19795391, 35747513
- ACHE: ExTRI2 (4 up, 0 down); PMID 17949411, 32955735, 27642355, 22944069, 32588759
- ACSL3: ExTRI2 (2 up, 0 down); PMID 21328461
- ACTA2: ExTRI2 (6 up, 2 down); PMID 26092126, 31831767, 26129946, 18802478, 35143754, 34130288
- ACTG2 (actin gamma 2, smooth muscle): ExTRI2; PMID 28658504
- ADIPOQ: ExTRI2 (4 up, 2 down); PMID 27140617, 15367685, 22951341
- AK1: ExTRI2; PMID 22419736
- ALB (albumin): ExTRI2 (2 up, 0 down); PMID 18987114, 27357417
- ALDH1A1: ExTRI2; PMID 26399460
- ALOX15: ExTRI2; PMID 32642794
- ANXA2: ExTRI2; PMID 31894281
- APC: ExTRI2; PMID 18387324, 34911816
- APP: ExTRI2 (26 up, 7 down); PMID 22214783, 38022801, 14651959, 15170327, 22927642, 28963516, 21952928, 34323745 and 31 more
- AQP1: ExTRI2 (2 up, 1 down); PMID 27840100, 34314052, 35674921
- AQP2: ExTRI2 (4 up, 0 down); PMID 20056751, 27161213, 32340354
- AQP3 (aquaporin 3 (Gill blood group)): ExTRI2 (2 up, 0 down); PMID 27840100, 35674921
- AQP8: ExTRI2; PMID 35674921
- AQP9: ExTRI2; PMID 35674921
- AR: ExTRI2 (5 up, 5 down); PMID 15178691, 18687691, 22539113, 29439547, 29658259, 14985354, 27446405, 28129131 and 1 more
- ARHGAP1: ExTRI2; PMID 18502760
- ARHGAP35: ExTRI2; PMID 18502760
- ARHGEF2 (Rho/Rac guanine nucleotide exchange factor 2): ExTRI2 (2 up, 0 down); PMID 28824887
- ASCL1: ExTRI2 (2 up, 0 down); PMID 17263970, 17363508
- ATF3: ExTRI2 (5 up, 0 down); PMID 24962785, 27871156, 27043582, 25494848, 19101521
- ATL1: ExTRI2; PMID 20724593
- AXIN1: ExTRI2 (2 up, 1 down); PMID 10581160, 10330403, 25528666, 10329628, 14664817, 10829020, 35260764
- BACE1: ExTRI2 (8 up, 4 down); PMID 23202730, 34967205, 22214783, 29352484, 28711506, 31175888, 27258307, 33713326 and 4 more
- BAX: ExTRI2 (16 up, 4 down); PMID 32268166, 30868494, 25128810, 19382207, 24132507, 30537677, 28401001, 14523002 and 13 more
- BBC3: ExTRI2 (16 up, 2 down); PMID 32268166, 23056511, 29686375, 16204075, 34667163, 21147505, 30524942, 22286758 and 4 more
- BCL2: ExTRI2 (19 up, 10 down); PMID 22100174, 25128810, 22672822, 16288908, 26246283, 18055082, 21795403, 19408126 and 25 more
- BCL2L1: ExTRI2 (7 up, 2 down); PMID 26788169, 24675460, 25016096, 21255641, 28978722, 36869126, 21929745, 22039301
- BCL2L11: ExTRI2 (6 up, 0 down); PMID 32268166, 23054083, 28040547, 27997540, 28412322, 18006817, 18195042
- BCL3 (BCL3 transcription coactivator): ExTRI2; PMID 18550525
- BID: ExTRI2; PMID 32268166
- BIRC3: ExTRI2 (2 up, 0 down); PMID 24675460, 23051669
- BIRC5: ExTRI2 (3 up, 0 down); PMID 22672822, 18323411, 28711506
- BMP4: ExTRI2 (4 up, 1 down); PMID 31185200, 23333577, 19737815, 19287192
- BRCA1: ExTRI2; PMID 33589588
- BRD7: ExTRI2; PMID 35550209
- CA2: ExTRI2 (2 up, 0 down); PMID 33028764, 26206086
- CALCA: ExTRI2 (2 up, 0 down); PMID 32276265
- CAPN6: ExTRI2; PMID 21255642
- CARD9: ExTRI2; PMID 34769321
- CASP1: ExTRI2 (2 up, 0 down); PMID 36056793, 25512114
- CASP12: ExTRI2; PMID 23028846
- CASP2: ExTRI2; PMID 17666435
- CASP3: ExTRI2 (18 up, 4 down); PMID 30868494, 11689167, 30201862, 30537677, 10713065, 18809348, 29429051, 12228224 and 9 more
- CASP8: ExTRI2; PMID 26727221
- CASP9: ExTRI2 (2 up, 0 down); PMID 30537677, 20920551
- CAV1: ExTRI2; PMID 24251870
- CBL: ExTRI2; PMID 33050333
- CBLB: ExTRI2; PMID 29109121
- CCK: ExTRI2 (2 up, 2 down); PMID 15073527, 32276265
- CCL2: ExTRI2 (4 up, 2 down); PMID 22218715, 32487989, 24037783, 20056834, 32991950, 18786229, 23993701, 16166627
- CCL20: ExTRI2 (3 up, 1 down); PMID 24033914, 32277469
- CCL3: ExTRI2; PMID 16631408
- CCL5: ExTRI2 (7 up, 7 down); PMID 15781227, 19175796, 20056834, 18502824, 19508392, 18786229
- CCNB1: ExTRI2 (2 up, 1 down); PMID 26292722, 32678196, 18438935
- CCNE1: ExTRI2 (2 up, 2 down); PMID 34980127, 28418919, 28980866
- CCNL2: ExTRI2; PMID 28537766
- CCR7: ExTRI2 (3 up, 0 down); PMID 26352871
- CD44: ExTRI2 (4 up, 2 down); PMID 27599658, 30409306, 27494849, 26845447, 36520954, 25483087
- CD47: ExTRI2; PMID 34349643
- CD74: ExTRI2 (2 up, 0 down); PMID 27599658
- CD80: ExTRI2 (2 up, 1 down); PMID 32487989, 26876299, 21601837
- CD82: ExTRI2; PMID 24901051
- CD83: ExTRI2; PMID 31646076
- CD9: ExTRI2; PMID 26463141
- CDC27: ExTRI2; PMID 20439707
- CDH11: ExTRI2; PMID 19274078
- CDH3: ExTRI2; PMID 31182916
- CDK6: ExTRI2 (3 up, 1 down); PMID 26823495, 27708248, 19188159, 26315788
- CEBPA: ExTRI2 (6 up, 1 down); PMID 26469406, 15367685, 20194724, 30279163, 15985551, 21038412, 17264204, 21456066
- CEBPB: ExTRI2 (4 up, 1 down); PMID 16055922, 30248417, 22080951, 15367685, 21487015, 22369944, 27412172
- CEMIP: ExTRI2 (3 up, 0 down); PMID 29505302
- CFD: ExTRI2; PMID 28291828
- CHGA: ExTRI2 (2 up, 0 down); PMID 17263970, 17363508
- CLASP2: ExTRI2 (3 up, 0 down); PMID 30787869, 25265211
- CLDN1: ExTRI2 (2 up, 1 down); PMID 32487989, 29775701, 28418915
- CLDN3: ExTRI2; PMID 29775701
- CNN1: ExTRI2 (2 up, 0 down); PMID 26129946
- COL11A2: ExTRI2; PMID 23164673
- COL1A1: ExTRI2 (2 up, 0 down); PMID 36873374, 23904355
- COL2A1: ExTRI2; PMID 19795391
- COPS5: ExTRI2; PMID 32994335
- CPT1A: ExTRI2; PMID 33658919
- CRMP1: ExTRI2; PMID 24025791, 23185298, 30384260
- CRY2: ExTRI2; PMID 21130813, 26930624, 20123978
- CSN2: ExTRI2; PMID 18452624
- CSPG4: ExTRI2; PMID 33955712
- CTLA4: ExTRI2; PMID 35750747
- CTSL: ExTRI2; PMID 26876299
- CX3CL1: ExTRI2; PMID 27832289
- CXCL12: ExTRI2; PMID 21296678
- CXCL3: ExTRI2 (4 up, 1 down); PMID 30690344, 24033914, 16166627, 16631408, 25239914
- CYBA: ExTRI2; PMID 22807997
- DBN1: ExTRI2; PMID 28720858
- DDIT3: ExTRI2 (6 up, 1 down); PMID 17292911, 27667108, 23028846, 23108649, 25183803, 29891461, 28032867
- DDR2: ExTRI2; PMID 35904852
- DEK: ExTRI2 (2 up, 0 down); PMID 33232276
- DES: ExTRI2; PMID 26647425, 30061109
- DIXDC1: ExTRI2; PMID 23667667
- DKK1: ExTRI2 (2 up, 1 down); PMID 26887949, 24685987, 32220932
- DLG2: ExTRI2; PMID 28720858
- DMRT1: ExTRI2; PMID 34732689
- DNM1: ExTRI2 (3 up, 1 down); PMID 26139537, 28171750
- DNMT1: ExTRI2 (2 up, 0 down); PMID 24704462, 17716861, 33682722
- DRD2: ExTRI2 (2 up, 0 down); PMID 22975849, 24203573, 33430188
- DROSHA: ExTRI2; PMID 27907888, 21674040
- DYRK1A: ExTRI2; PMID 32832032
- E2F1: ExTRI2 (3 up, 3 down); PMID 17050006, 17612578, 21456066, 28992046, 33782107
- EEF2K (eukaryotic elongation factor 2 kinase): ExTRI2; PMID 35634666
- EIF2AK3: ExTRI2; PMID 25629553
- ERCC1: ExTRI2; PMID 33164868
- ERN1: ExTRI2; PMID 30778220
- ESR1: ExTRI2 (2 up, 1 down); PMID 28522562, 18450422, 17609434
- ESRRA: ExTRI2; PMID 7208638, 35440636
- ETS1: ExTRI2; PMID 34023818
- FBLIM1: ExTRI2; PMID 24959381
- FBXO32: ExTRI2 (3 up, 0 down); PMID 21832246
- FDPS: ExTRI2; PMID 37100057
- FOS: ExTRI2 (3 up, 3 down); PMID 11278638, 11965545, 25828701, 32259602, 29259959
- FOSL1: ExTRI2; PMID 27179990
- FOXP3: ExTRI2 (2 up, 0 down); PMID 20335217, 27784989
- FRZB: ExTRI2; PMID 26887949
- FSCN1: ExTRI2; PMID 29148041
- FTH1: ExTRI2 (2 up, 1 down); PMID 23829535, 34732689, 37156294
- FTL: ExTRI2; PMID 34732689
- FYN: ExTRI2; PMID 32763437
- FZD1: ExTRI2; PMID 34509721
- G6PC1: ExTRI2 (5 up, 0 down); PMID 22384829, 16176184, 6240227, 17804676
- GAP43: ExTRI2 (3 up, 1 down); PMID 26660108, 19833155, 31745212
- GAST: ExTRI2; PMID 20552232
- GDF15: ExTRI2 (7 up, 1 down); PMID 18058799, 20110283, 15377673, 17237295, 23178381, 23220538
- GFAP: ExTRI2 (4 up, 1 down); PMID 18550525, 19284588, 26179612, 30711399, 33955712
- GLP1R: ExTRI2; PMID 34970218
- GLS2: ExTRI2; PMID 37479689
- GLUL: ExTRI2 (4 up, 3 down); PMID 15961082, 23512644, 36646159, 28951243, 15632169, 18003720, 37516222, 28534956
- GRIA1: ExTRI2 (4 up, 2 down); PMID 29706865, 28720858, 25126703, 37566915, 33919872, 29506051, 23593498
- GRIA2: ExTRI2; PMID 29706865, 31749684, 23593498
- GRIN1: ExTRI2 (2 up, 1 down); PMID 31892408, 24094580, 28720858, 19151600, 24951883
- GRIN2B: ExTRI2 (3 up, 1 down); PMID 28720858, 31892408, 30336136, 24147079
- GRN: ExTRI2; PMID 21204008
- GSKIP: ExTRI2; PMID 16981698, 35051222, 35728705
- GYS2: ExTRI2 (2 up, 0 down); PMID 26467565, 27580020
- GZMB: ExTRI2; PMID 29312284
- HAVCR2: ExTRI2; PMID 35750747
- HBG1: ExTRI2; PMID 21092141
- HDAC1: ExTRI2; PMID 18851995
- HDAC3: ExTRI2; PMID 21289184, 37443080
- HDAC4: ExTRI2 (2 up, 1 down); PMID 33840739, 25187650
- HDAC6: ExTRI2 (2 up, 0 down); PMID 25150829, 26452072, 20520769
- HGF: ExTRI2 (2 up, 0 down); PMID 30809265, 32350565
- HK2: ExTRI2; PMID 36075458, 22100782, 29956736
- HLA-E: ExTRI2; PMID 36706761
- HMGA1: ExTRI2; PMID 35485281
- HMGB1: ExTRI2; PMID 32587125
- HMOX1: ExTRI2 (18 up, 16 down); PMID 31907559, 26674355, 27108601, 34119518, 25246272, 34471052, 31865720, 32713252 and 26 more
- HSPA5: ExTRI2 (4 up, 0 down); PMID 29805694, 27667108, 30875947, 29891461
- HSPB2: ExTRI2; PMID 23538444
- ICAM1: ExTRI2 (2 up, 0 down); PMID 20864106, 21873526, 25323773, 31315730
- ID1: ExTRI2; PMID 23723304
- ID2: ExTRI2; PMID 23333577
- IDO1: ExTRI2 (6 up, 0 down); PMID 25814664
- IFNB1: ExTRI2 (8 up, 4 down); PMID 28754897, 18981097, 26459757, 21145761, 35632751, 31619538, 24133977, 37681352
- IFNG: ExTRI2 (3 up, 1 down); PMID 22773863, 21873526, 23202600
- IFNGR1: ExTRI2; PMID 28883123
- IGF1R: ExTRI2 (6 up, 1 down); PMID 25053419, 31010847, 28952285, 22685298, 21038412, 26826001
- IGFBP1: ExTRI2; PMID 16176184
- IKBKB: ExTRI2; PMID 25585014
- IKZF1: ExTRI2; PMID 32807499
- IL12B (interleukin 12B): ExTRI2; PMID 18929413
- IL18: ExTRI2 (2 up, 0 down); PMID 36056793, 30703695
- IL1B: ExTRI2 (4 up, 3 down); PMID 36056793, 34837150, 25821218, 19473116, 23202600, 33120999, 30703695, 28482409
- IL1RN: ExTRI2; PMID 22950889
- IL22RA1: ExTRI2; PMID 24742671
- IL6 (interleukin 6): ExTRI2 (16 up, 4 down); PMID 24356466, 19284588, 29105869, 26384655, 16601113, 19258035, 31289202, 16166627 and 5 more
- ILKAP: ExTRI2; PMID 29808718
- INPP5F: ExTRI2; PMID 31281447
- IRAK1: ExTRI2; PMID 32321629
- IRF3: ExTRI2 (4 up, 1 down); PMID 23685991, 35632751, 21145761
- ITGB1: ExTRI2; PMID 38205641
- KAT5: ExTRI2 (5 up, 0 down); PMID 25673709, 22717509, 22539723, 32680958
- KCND2: ExTRI2; PMID 32209671, 25541422
- KCNMB1: ExTRI2; PMID 32163656
- KDM1A: ExTRI2; PMID 29593255
- KLF4: ExTRI2 (2 up, 0 down); PMID 26451280
- KLF6: ExTRI2; PMID 23085750
- KLK1 (kallikrein 1): ExTRI2; PMID 18689794
- KLRC1: ExTRI2 (3 up, 1 down); PMID 28165192, 23509364
- KNSTRN: ExTRI2; PMID 27982129, 35201967
- LAMP1: ExTRI2; PMID 29312284
- LCN2: ExTRI2; PMID 31187143
- LDHA: ExTRI2; PMID 37337901
- LGALS3: ExTRI2, SIGNOR (4 up, 0 down); PMID 21821001, 37185758
- LHX8: ExTRI2; PMID 36151370
- LMTK1: ExTRI2; PMID 19941067
- LRP6: ExTRI2 (3 up, 0 down); PMID 16365045, 23667667, 25655048, 19711366, 21304492, 34509721
- MACROD2: ExTRI2; PMID 36010655
- MAFA: ExTRI2; PMID 37028761, 17682063
- MAFB: ExTRI2; PMID 29980194
- MAP1B: ExTRI2 (5 up, 1 down); PMID 29136244, 15731007, 9570753, 34700040, 26773468, 10504342, 20408908, 11739659 and 4 more
- MAP3K1: ExTRI2 (7 up, 0 down); PMID 12584189
- MAP3K11 (mitogen-activated protein kinase kinase kinase 11): ExTRI2 (2 up, 0 down); PMID 17711861
- MAPK8: ExTRI2 (8 up, 7 down); PMID 15466414, 17726008, 18569012, 27641635, 15252041, 23564507, 21147505, 17711861
- MAPT: ExTRI2 (27 up, 15 down); PMID 12421363, 27255602, 34065232, 12409305, 19071093, 30471283, 26908138, 17229088 and 62 more
- MARVELD2: ExTRI2; PMID 27377031
- MDK: ExTRI2; PMID 20692265
- MDM2: ExTRI2; PMID 14523002
- MECOM: ExTRI2 (2 up, 0 down); PMID 27908728
- METTL3: ExTRI2; PMID 36865322
- MGMT: ExTRI2 (5 up, 0 down); PMID 30081068, 27792996, 23715499
- MIR10B: ExTRI2 (2 up, 0 down); PMID 30844757
- MIR122: ExTRI2 (3 up, 0 down); PMID 30542341
- MIR200B: ExTRI2; PMID 31754475
- MITF: ExTRI2 (8 up, 7 down); PMID 12093801, 29399291, 30597128, 23334344, 35063859, 38107393, 35807430, 29509689 and 9 more
- MLKL: ExTRI2; PMID 28764929
- MME: ExTRI2; PMID 34536520
- MMP14: ExTRI2 (4 up, 1 down); PMID 30844429, 21239435, 28935982
- MMP2: ExTRI2 (11 up, 2 down); PMID 26213494, 23408967, 34235177, 26996066, 23826359, 14988390, 29505302, 24064800 and 3 more
- MMP7: ExTRI2 (4 up, 3 down); PMID 27830467, 20637111, 29079416, 24704462, 30155836, 23333577, 25909283, 26845447 and 1 more
- MMP9: ExTRI2, GOA (21 up, 17 down); PMID 27050373, 17996850, 25053111, 20578262, 29134466, 11114721, 21886605, 21777419 and 16 more
- MNX1: ExTRI2 (2 up, 0 down); PMID 21887250
- MPZ: ExTRI2; PMID 22355115
- MUC2: ExTRI2; PMID 35355860
- MYH14: ExTRI2; PMID 34064895, 30809265
- MYH6: GOA; PMID 24974728
- NAT10: ExTRI2; PMID 24982245, 36522719
- NDRG1: ExTRI2 (2 up, 0 down); PMID 36594086, 21708134, 31723002, 30763642
- NEAT1: ExTRI2; PMID 33221742
- NEDD4L: ExTRI2; PMID 35126185
- NEFH: ExTRI2; PMID 22618383, 19530163, 12130654
- NFATC2: ExTRI2 (2 up, 0 down); PMID 26823495, 21628454
- NFE2L2: ExTRI2 (73 up, 49 down); PMID 26838164, 35173161, 19558456, 34954499, 29991711, 24811996, 33956252, 36829224 and 102 more
- NGF: ExTRI2; PMID 27991911, 31499069
- NKX2-5: ExTRI2; PMID 21233455
- NLRP3: ExTRI2 (5 up, 0 down); PMID 26144579, 36907495, 36056793, 35969897, 32991876, 36234919, 36773433
- NOS2: ExTRI2 (10 up, 8 down); PMID 25160751, 21873526, 23533310, 18005341, 23851680, 18343708, 19175796, 17348024 and 7 more
- NPHS2: ExTRI2; PMID 18987114
- NPTX1: ExTRI2 (2 up, 0 down); PMID 21130869
- NR2C2 (nuclear receptor subfamily 2 group C member 2): ExTRI2 (3 up, 0 down); PMID 26762765
- NR3C1: ExTRI2, GOA (2 up, 2 down); PMID 18838540, 33682722, 22771494, 34794022
- NRCAM: ExTRI2; PMID 27732334
- NTRK2: ExTRI2; PMID 32868905
- NUP62: ExTRI2; PMID 10375398, 29793508
- OCIAD1: ExTRI2; PMID 31931285
- OLFM4: ExTRI2; PMID 26973250
- PACSIN1: ExTRI2; PMID 19101610
- PARD3: ExTRI2; PMID 33931921
- PARP1: ExTRI2 (2 up, 0 down); PMID 30201862, 32776713, 27658547
- PCK2: ExTRI2; PMID 22384829
- PCNA: ExTRI2 (2 up, 1 down); PMID 34837150, 15845746, 20724593
- PDCD4 (programmed cell death 4): ExTRI2 (4 up, 0 down); PMID 22419096, 24837604, 28736552
- PDE2A: ExTRI2; PMID 10452559
- PDHA1: ExTRI2; PMID 30226812
- PGP: ExTRI2 (2 up, 1 down); PMID 34695419, 28969035, 30155836
- PHF1: ExTRI2; PMID 17443805
- PIK3CA: ExTRI2; PMID 30518934
- PIK3R1: ExTRI2; PMID 15662032, 23176969
- PINK1: ExTRI2; PMID 38102662
- PLAU: ExTRI2; PMID 20473943
- PLAUR: ExTRI2; PMID 23951261
- PLIN1: ExTRI2; PMID 28291828
- PLK1: ExTRI2; PMID 23442801
- PMAIP1: ExTRI2 (5 up, 1 down); PMID 33982799, 35820501, 36924905, 17991738
- PMP22 (peripheral myelin protein 22): ExTRI2; PMID 22355115, 29107899
- PMS2: ExTRI2 (4 up, 1 down); PMID 21571466, 20178594
- POLI: ExTRI2; PMID 24901984
- PPA1 (inorganic pyrophosphatase 1): ExTRI2; PMID 36442541, 26655089
- PPARD: ExTRI2 (2 up, 1 down); PMID 22484120, 21143191, 22710759, 35783534
- PPIF: ExTRI2 (2 up, 0 down); PMID 25262943, 23973862, 27751939
- PPP1CC: ExTRI2 (2 up, 0 down); PMID 16155008
- PRSS12: ExTRI2; PMID 24145027
- PSAT1: ExTRI2; PMID 29216929
- PTGES: ExTRI2 (2 up, 0 down); PMID 27453433
- PTH: ExTRI2; PMID 21493770
- PTK2 (protein tyrosine kinase 2): ExTRI2 (2 up, 1 down); PMID 33969873, 15975092, 22837212, 33000181, 23826359
- PVALB: ExTRI2; PMID 32113851
- PYGM: ExTRI2; PMID 18003720
- RAC1: ExTRI2 (3 up, 1 down); PMID 29555900, 36977438, 22863953, 30542739, 17109063
- RAE1: ExTRI2 (2 up, 2 down); PMID 28283665, 31119045
- RAP1GAP: ExTRI2; PMID 14660640
- RBPJ: ExTRI2; PMID 21557011
- RELA: ExTRI2, GOA (4 up, 1 down); PMID 26315788, 23164673, 22761446, 21110852, 17380792
- RELN: ExTRI2; PMID 35622272
- RHOA: ExTRI2 (4 up, 0 down); PMID 37566044, 23123500
- RHOXF1: ExTRI2; PMID 17297472
- RIPK1: ExTRI2; PMID 35370472
- RIPK3: ExTRI2; PMID 28764929
- RNF144B (ring finger protein 144B): ExTRI2; PMID 29724995
- RRM1: ExTRI2; PMID 32986894
- SCARB1: ExTRI2; PMID 23117655
- SELP: ExTRI2 (2 up, 0 down); PMID 23239877, 12540489
- SEMA3A: ExTRI2; PMID 22227882
- SERPINE2: ExTRI2; PMID 18077182
- SETSIP: ExTRI2; PMID 28577190
- SIGIRR: ExTRI2 (2 up, 0 down); PMID 33400290
- SIRT1: ExTRI2 (4 up, 0 down); PMID 26499802, 35297474, 33588051
- SIRT7: ExTRI2; PMID 34433808
- SLC14A2: ExTRI2; PMID 27161213
- SLC1A2: ExTRI2 (2 up, 1 down); PMID 25454285, 24275526, 24070631
- SLC2A3: ExTRI2 (3 up, 0 down); PMID 23552737, 28138554, 34857022
- SLC2A4: ExTRI2 (4 up, 1 down); PMID 32653611, 36933777, 16169938, 1999492, 7733958, 35594055, 30626440
- SLC6A3: ExTRI2; PMID 9667812
- SLC6A4: ExTRI2; PMID 21898401
- SMAD1: ExTRI2 (3 up, 2 down); PMID 24162165, 26313916, 36983045, 37511396, 18245889
- SNAI2: ExTRI2 (14 up, 6 down); PMID 20101232, 34145039, 22727060, 30732751, 23011797, 31136988, 37408388, 26967563 and 15 more
- SNCA: ExTRI2 (6 up, 2 down); PMID 31881263, 25394490, 25829335, 25433145, 36048341
- SNCAIP (synuclein alpha interacting protein): ExTRI2; PMID 16174773, 14570287
- SOD2: ExTRI2; PMID 26384655, 20542495, 23051669
- SOST: ExTRI2; PMID 26095393, 30076958
- SOX18: ExTRI2; PMID 31529503
- SOX2: ExTRI2, GOA (10 up, 4 down); PMID 28122350, 37349645, 24894198, 23649588, 34096124, 29110214, 31026063, 29059156 and 2 more
- SP7: ExTRI2 (4 up, 1 down); PMID 33981975, 33107671, 36873374, 37236379
- SPOCK1: ExTRI2; PMID 37753805
- SQSTM1: ExTRI2; PMID 25500539
- SREBF2: ExTRI2 (2 up, 0 down); PMID 22355094, 26320675
- SRSF1 (serine and arginine rich splicing factor 1): ExTRI2; PMID 24550987
- STAT1 (signal transducer and activator of transcription 1): ExTRI2 (7 up, 0 down); PMID 21873526, 19542364, 22773863, 23285134, 21898401
- STAT3: ExTRI2 (7 up, 1 down); PMID 28574599, 26823495, 33099905, 26179612, 18550525, 32521874, 19284588, 19258035
- STAT5A: ExTRI2 (2 up, 0 down); PMID 18550525
- STRN3: ExTRI2; PMID 28790387
- SYP: ExTRI2 (2 up, 0 down); PMID 35575872, 28720858, 26172083
- TAC1 (tachykinin precursor 1): ExTRI2; PMID 32276265
- TBK1: ExTRI2 (2 up, 0 down); PMID 35632751, 21145761
- TBX1: ExTRI2 (2 up, 0 down); PMID 31819479
- TCL1A: ExTRI2; PMID 17297472
- TERT: ExTRI2; PMID 19903789, 31661640
- TFAP2A (transcription factor AP-2 alpha): ExTRI2; PMID 22951341
- TGFB1: ExTRI2 (9 up, 2 down); PMID 28111010, 26092126, 21189258, 22270399, 30474221, 32765689, 30809265, 36594086
- TGFBI: ExTRI2; PMID 26857144
- THY1: ExTRI2; PMID 33321216
- TIGIT: ExTRI2; PMID 35750747
- TIMP1: ExTRI2; PMID 34235177
- TIMP2: ExTRI2 (2 up, 2 down); PMID 30899395, 30129054, 34235177
- TLR4: ExTRI2 (2 up, 1 down); PMID 32141492, 23028846, 31440938
- TMEM97: ExTRI2 (2 up, 0 down); PMID 35907137
- TNF: ExTRI2 (21 up, 11 down); PMID 18027881, 16601113, 38193163, 25239914, 29452207, 26384655, 19508392, 30171855 and 14 more
- TNFAIP3: ExTRI2; PMID 25190567
- TNFSF10: ExTRI2; PMID 35777482
- TNNT2: GOA; PMID 24974728
- TOX4: ExTRI2; PMID 23149922
- TP63: ExTRI2; PMID 30567739
- TREM2: ExTRI2; PMID 35432728
- TRH: ExTRI2; PMID 20338209
- TRIM11 (tripartite motif containing 11): ExTRI2; PMID 26660108
- TRIM22: ExTRI2; PMID 28977927
- TRIM63: ExTRI2 (3 up, 0 down); PMID 21832246
- TRPC1: ExTRI2 (2 up, 0 down); PMID 27412116
- TSC22D3: ExTRI2; PMID 22771494
- TXNRD2: ExTRI2; PMID 28711506
- TYMP: ExTRI2; PMID 19101610
- UCA1: ExTRI2; PMID 28569779
- UHRF1: ExTRI2; PMID 30696879
- ULBP1: ExTRI2; PMID 31119045
- ULK1: ExTRI2 (2 up, 0 down); PMID 33654220, 22717509, 22539723
- USP48: ExTRI2; PMID 28874458
- VCAM1: ExTRI2 (10 up, 1 down); PMID 37762417, 16601113, 20888430, 20864106, 28754590, 38205641
- VEGFA: ExTRI2 (15 up, 13 down); PMID 22100174, 16288908, 26996066, 33303971, 36775495, 30158581, 18974377, 16198352 and 17 more
- VEGFD (vascular endothelial growth factor D): ExTRI2; PMID 17929249
- VIM: ExTRI2 (5 up, 3 down); PMID 31136988, 29855157, 24704462, 22552774, 25846563, 28677030, 28418915, 35426224 and 4 more
- WASF2: ExTRI2 (2 up, 0 down); PMID 26116771
- WNT5A: ExTRI2; PMID 23667667
- XIAP: ExTRI2; PMID 24802394, 17463171
- XIST: ExTRI2 (2 up, 0 down); PMID 35523820
- ZEB1: ExTRI2 (3 up, 2 down); PMID 22906492, 32631394, 29855157, 26036631, 29039479, 31741753, 26626191, 31754475 and 1 more
- ZFP36: ExTRI2; PMID 32487989
- ZNF281: ExTRI2; PMID 34056009

Repressed targets (426):
- IL33: ExTRI2; PMID 33547321
- SMAD4: ExTRI2; PMID 33199824
- MIR223: ExTRI2; PMID 29110214
- MAPK1 (mitogen-activated protein kinase 1): ExTRI2 (1 up, 4 down); PMID 22039301, 27641635, 20663927, 26637370, 23288365, 33192176, 27354597, 32775714
- SCD: ExTRI2 (1 up, 1 down); PMID 35609330, 17264204
- DLL4: ExTRI2 (0 up, 2 down); PMID 21212269
- NFKBIA: ExTRI2 (0 up, 2 down); PMID 16166627, 33459422, 20851351, 24085292
- IRF4 (interferon regulatory factor 4): ExTRI2; PMID 33380497
- GSTM1: ExTRI2; PMID 22964642
- PCK1: ExTRI2 (1 up, 5 down); PMID 18801732, 16176184, 16169938
- FAS: ExTRI2 (2 up, 1 down); PMID 15475000
- ABCA1: ExTRI2 (1 up, 2 down); PMID 31662443, 23117655
- YAP1: ExTRI2 (1 up, 2 down); PMID 32195172, 31562256, 27034169
- MIR221: ExTRI2; PMID 35331845
- ATF4: ExTRI2; PMID 28871429
- ENAH: ExTRI2; PMID 22615875
- CDKN1A: ExTRI2, GOA (13 up, 18 down); PMID 27050373, 33469364, 23085750, 16204075, 21864408, 18445683, 24894198, 18367454 and 18 more
- GLI1 (GLI family zinc finger 1): ExTRI2 (3 up, 5 down); PMID 24394624, 23337877, 35305665, 28747625, 19244133, 19575820, 32576205, 33992720
- TSNAX: ExTRI2; PMID 29298990, 30285728
- TCF7L1: ExTRI2; PMID 31987502
- MIR96: ExTRI2 (0 up, 2 down); PMID 24335145
- TXN: ExTRI2; PMID 36234919, 27019634
- MIR183: ExTRI2 (0 up, 2 down); PMID 24335145
- TP53: ExTRI2 (12 up, 10 down); PMID 17671694, 11483158, 22956586, 25655048, 18445683, 23840442, 19188159, 16204075 and 15 more
- SYN1: ExTRI2 (0 up, 2 down); PMID 18291594, 29506051, 33080056, 16220659
- CDH1: ExTRI2 (17 up, 20 down); PMID 15448698, 28765892, 23283523, 16162845, 31136988, 28039608, 25003523, 20101232 and 39 more
- MIR27A: ExTRI2; PMID 28122350
- CCND2: ExTRI2 (1 up, 7 down); PMID 17043650, 17486076, 24534551, 21928107
- CREB1 (cAMP responsive element binding protein 1): ExTRI2 (7 up, 10 down); PMID 15155564, 24319473, 11579131, 18929413, 24854430, 11796524, 17827709, 17038209 and 13 more
- SLC7A11: ExTRI2 (1 up, 1 down); PMID 37210723, 37156294, 26461277
- AURKA: ExTRI2 (1 up, 2 down); PMID 18391981, 22513362
- EN1: ExTRI2 (1 up, 1 down); PMID 12397090, 15194435
- PLA2G2A: ExTRI2; PMID 15527765
- OCLN: ExTRI2 (0 up, 5 down); PMID 23418486, 30503192, 33192176, 22711583, 35025943, 26359454
- HES7: ExTRI2; PMID 23326414
- NR4A3: ExTRI2 (0 up, 2 down); PMID 35747513
- OAS2: ExTRI2; PMID 34516354
- KIT: ExTRI2; PMID 36546840
- IGF2: ExTRI2 (0 up, 3 down); PMID 27542584, 21047779
- GLI3: ExTRI2; PMID 34206370, 19622347
- EMD: ExTRI2; PMID 19997769
- BMAL1: ExTRI2 (1 up, 7 down); PMID 30217816, 28556462, 25724980, 29671709, 37551686, 34523794, 20049328, 28903391 and 4 more
- TBX3: ExTRI2; PMID 23577087
- IGF1 (insulin like growth factor 1): ExTRI2 (0 up, 3 down); PMID 20351102
- NPHS1: ExTRI2 (2 up, 2 down); PMID 18987114, 35126185
- VDAC1 (voltage dependent anion channel 1): ExTRI2 (2 up, 3 down); PMID 24391739, 37160920, 37333332, 25296756
- ITGAM: ExTRI2; PMID 32123842
- RECK: ExTRI2 (0 up, 2 down); PMID 27696293
- IL9: ExTRI2 (0 up, 2 down); PMID 23509367, 32277469
- LCMT1: ExTRI2; PMID 22732552
- MAF: ExTRI2; PMID 25627813
- CXCR4 (C-X-C motif chemokine receptor 4): ExTRI2 (1 up, 4 down); PMID 23288365, 26213494, 25840567
- PSEN1: ExTRI2 (4 up, 3 down); PMID 11402035, 16814287, 29352484, 32668971, 21238544, 22180352, 11104755, 35745273 and 5 more
- NEUROD1: ExTRI2 (2 up, 3 down); PMID 31499069, 26956881, 33964281, 30971911, 32761926
- DCX: ExTRI2 (1 up, 1 down); PMID 21159948, 27609227, 22484849
- PDX1 (pancreatic and duodenal homeobox 1): ExTRI2 (1 up, 3 down); PMID 18219478, 22249311, 23853095, 18288891, 23147208
- HSF1: ExTRI2 (7 up, 12 down); PMID 32905882, 9774677, 10856293, 11080191, 23065523, 17273789, 23538444, 35184395 and 5 more
- MAPK14: ExTRI2 (2 up, 5 down); PMID 23137781, 17726008, 26582201, 27641635, 30466606, 21515258
- RARA: ExTRI2; PMID 23117655
- PDP1: ExTRI2; PMID 8999897
- STC1: ExTRI2; PMID 22069492
- RUNX2: ExTRI2 (10 up, 13 down); PMID 33107671, 17786208, 28681940, 35672290, 31595984, 19782693, 37108323, 32181967 and 15 more
- UCP2: ExTRI2; PMID 36933445
- HSP90AA1: ExTRI2; PMID 22824801, 26413502
- MMP13: ExTRI2; PMID 35747513, 19795391
- CLOCK: ExTRI2 (1 up, 3 down); PMID 29671709, 37551686, 20595783, 28903391, 37963878
- TNFRSF6B: ExTRI2 (1 up, 1 down); PMID 27218286
- PPM1D: ExTRI2 (0 up, 3 down); PMID 34930892, 29556286
- STAR: ExTRI2 (0 up, 2 down); PMID 28867214
- ESRRG: ExTRI2; PMID 31738957
- HMGA2: ExTRI2; PMID 28123643
- MAP1LC3A: ExTRI2 (1 up, 2 down); PMID 33145347, 29793508
- GOLM1: ExTRI2; PMID 34536514
- EDN1: ExTRI2 (3 up, 5 down); PMID 18201727, 18802478, 23329136, 30466619
- SQLE: ExTRI2; PMID 35767703
- SIRT3: ExTRI2; PMID 29407771
- CDX2 (caudal type homeobox 2): ExTRI2 (0 up, 3 down); PMID 27470268, 24319657
- FOXM1: ExTRI2 (1 up, 3 down); PMID 30201862, 35358489, 36008580, 32813289
- FOXO3: ExTRI2 (3 up, 2 down); PMID 31503410, 12091467
- FOXA2: ExTRI2 (1 up, 1 down); PMID 29311643, 22911885
